Relations of Homo sapiens HELZ2 in Comparative Toxicogenomics Database, through Pathway Commons
Gene-to-gene relations here were derived automatically, often by joining two papers through a shared chemical. They need not mean that one gene acts on the other.

HELZ2 has its state changed by ADIPOQ [PMID 19081562, 29389661, 32088792]; AKR1C3 [PMID 19010312, 20036328, 29389661, 32088792]; AQP7 [PMID 11972053, 32406909]; AQP9 [PMID 11972053, 19341753, 32406909]; AS3MT [PMID 28537708, 32406909]; BMP15 [PMID 22366471, 29389661, 32088792]; BMP2 [PMID 23313114, 29389661, 32088792]; CGA [PMID 19501113, 20378682, 22451503, 29389661, 32088792]; CGB3 [PMID 8263139, 18191855, 19368227, 20130263, 22429990, 22461451 and 3 more]; CGB5 [PMID 8263139, 18191855, 19368227, 20130263, 22429990, 22461451 and 3 more]; CGB8 [PMID 8263139, 18191855, 19368227, 20130263, 22429990, 22461451 and 3 more]; COMT [PMID 15288375, 29389661, 32088792]; CTSL [PMID 23968587, 32406909]; CYP19A1 [PMID 9435150, 16024248, 16030167, 16054388, 16569475, 21259292 and 5 more]; CYP1A1 [PMID 29389661, 31374317, 32088792]; CYP2C19 [PMID 9714305, 29389661, 32088792]; ESR1 [PMID 16061840, 29389661, 32088792]; ESRRA [PMID 20351196, 29389661, 32088792]; FGF8 [PMID 29389661, 32088792]; FGF9 [PMID 22798350, 29389661, 32088792]; FSHB [PMID 8263139, 17028438, 18535249, 19081562, 19501113, 22067323 and 13 more]; GDF9 [PMID 22366471, 29389661, 32088792]; GSTO1 [PMID 16930657, 32406909]; HSD17B1 [PMID 16054388, 18855374, 29389661, 32088792]; HSD17B12 [PMID 16166196, 17280614, 17641292, 29389661, 32088792].
HELZ2 has its state changed by HSD17B2 [PMID 16054388, 29389661, 32088792]; HSD17B4 [PMID 16054388, 29389661, 32088792]; HSD17B7 [PMID 16054388, 29389661, 32088792]; IGF1 [PMID 17656051, 19081562, 21239528, 21315524, 22798350, 23152920 and 3 more]; IGF2 [PMID 24055520, 29389661, 32088792]; LHB [PMID 8263139, 19394185, 23433069, 29389661, 32088792]; NAMPT [PMID 23315983, 29389661, 32088792]; PNP [PMID 12928150, 19248796, 32406909]; PRL [PMID 2943108, 12650681, 29389661, 32088792]; SLCO1B1 [PMID 16479312, 32406909]; SULT1E1 [PMID 29389661, 32088792]; TGFB1 [PMID 18635743, 29389661, 32088792]; TNF [PMID 16030167, 29389661, 32088792].
HELZ2 is affected by 17beta-estradiol [PMID 19167446, 29389661, 32088792]; 17beta-hydroxy-17-methylestra-4,9,11-trien-3-one [PMID 28751236]; 2,2',5,5'-tetrachlorobiphenyl [PMID 36804509]; 4,4'-sulfonyldiphenol [PMID 29389661]; 5-aza-2'-deoxycytidine [PMID 23300844]; Enterolactone [PMID 19167446]; FR900359 [PMID 37730182]; S-(1,2-dichlorovinyl)-L-cysteine [PMID 35811015]; acrylamide [PMID 32763439]; aflatoxin [PMID 34561900]; all-trans-retinoic acid [PMID 33167477]; alpha phellandrene [PMID 25075043]; aristolochic acid A [PMID 33212167]; arsenite(3-) [PMID 32406909]; benzo[a]pyrene [PMID 27901495]; benzo[e]pyrene [PMID 30157460]; bisphenol A [PMID 28751236, 29389661]; cisplatin [PMID 23300844]; coumestrol [PMID 19167446]; cyproterone acetate [PMID 28751236]; doxorubicin [PMID 29803840]; ivermectin [PMID 32959892]; lipopolysaccharide [PMID 25890327, 30501627, 35811015]; methapyrilene [PMID 30157460]; nickel atom [PMID 24768652, 25583101].
HELZ2 is affected by niclosamide [PMID 36318118]; paracetamol [PMID 22230336, 33387578]; ribonucleotide; sodium arsenite [PMID 34032870, 36209798]; temozolomide [PMID 31758290]; trichostatin A [PMID 28542535]; urethane [PMID 28818685]; valproic acid [PMID 29154799].
HELZ2 is in a complex with AR; ESR1; G3BP1.